glucosinolate biosynthesis from trihomomethionine (MetaCyc pathway; reactions matched in BKMS-react)

- aliphatic glucosinolate S-oxygenase (EC 1.14.13.237) [Arabidopsis thaliana FMOGS-OX1, FMOGS-OX2, FMOGS-OX3, FMOGS-OX4, FMOGS-OX5]: 5-methylthiopentyl-glucosinolate + NADPH + H+ + O2 = 5-methylsulfinylpentyl-glucosinolate + NADP+ + H2O
   note: natural substrates
   ids: MetaCyc RXNQT-4335; BRENDA BS440873
- no enzyme assigned: (E)-6-(methylsulfanyl)hexanal oxime + dioxygen + reduced [NADPH-hemoprotein reductase] = 1-(methylsulfanyl)-6-aci-nitrohexane + H2O + oxidized [NADPH-hemoprotein reductase]
   note: natural substrates, generic, protein
   ids: MetaCyc RXN-11416
- homomethionine N-monooxygenase (EC 1.14.14.42) [Arabidopsis thaliana CYP79F1, CYP79F2]: L-trihomomethionine + dioxygen + reduced [NADPH-hemoprotein reductase] = (E)-6-(methylsulfanyl)hexanal oxime + CO2 + H2O + oxidized [NADPH-hemoprotein reductase]
   note: natural substrates, generic, protein
   ids: MetaCyc RXNQT-4310
-  (EC 1.14.11.M8): glucoalyssin + dioxygen = glucobrassicanapin + methanesulfonate + H+
   note: natural substrates
   ids: MetaCyc RXNQT-4344
- no enzyme assigned: 1-(methylsulfanyl)-6-aci-nitrohexane + glutathione = (Z)-1-(glutathion-S-yl)-N-hydroxy-omega-(methylsulfanyl)hexan-1-imine + H2O
   note: natural substrates
   ids: MetaCyc RXN-11424
- N-hydroxythioamide S-beta-glucosyltransferase (EC 2.4.1.195) [Arabidopsis thaliana UGT74B1]: UDP-alpha-D-glucose + (Z)-omega-(methylsulfanyl)hexyl-thiohydroximate = H+ + 5-(methylsulfanyl)pentyl-desulfoglucosinolate + UDP
   note: natural substrates
   ids: MetaCyc RXNQT-4325
- aliphatic desulfoglucosinolate sulfotransferase (EC 2.8.2.38) [Arabidopsis thaliana SOT17, SOT18]: 3'-phosphoadenylyl-sulfate + 5-(methylsulfanyl)pentyl-desulfoglucosinolate = adenosine 3,5'-bisphosphate + H+ + glucoberteroin
   note: natural substrates
   ids: MetaCyc RXNQT-4330
- glucosinolate gamma-glutamyl hydrolase (EC 3.4.19.16) [Arabidopsis thaliana GGP1, GGP2, GGP3]: (Z)-1-(glutathion-S-yl)-N-hydroxy-omega-(methylsulfanyl)hexan-1-imine + H2O = (Z)-1-(L-cysteinylglycin-S-yl)-N-hydroxy-omega-(methylsulfanyl)hexan-1-imine + L-glutamate
   note: natural substrates
   ids: MetaCyc RXN-11432
-  (EC 4.4.1.M2): (Z)-1-(L-cysteinylglycin-S-yl)-N-hydroxy-omega-(methylsulfanyl)hexan-1-imine + H2O = (Z)-omega-(methylsulfanyl)hexyl-thiohydroximate + L-seryl-glycine
   note: hypothetical reaction involving a C-S lyase. Co-product was not defined.; natural substrates
   ids: MetaCyc RXN-11440
- cysteinylglycine-S-conjugate dipeptidase (EC 3.4.13.23) [Homo sapiens LAP3; Mus musculus Lap3]: (Z)-1-(L-cysteinylglycin-S-yl)-N-hydroxy-omega-(methylsulfanyl)hexan-1-imine + H2O = (Z)-1-(L-cystein-S-yl)-N-hydroxy-omega-(methylsulfanyl)hexan-1-imine + glycine
   note: natural substrates
   ids: MetaCyc RXN-19593
- cysteine-S-conjugate beta-lyase (EC 4.4.1.13) [Homo sapiens KYAT1, KYAT3; Mus musculus Kyat1, Kyat3; Saccharomyces cerevisiae S288C IRC7, STR3; Escherichia coli K-12 malY, metC; Arabidopsis thaliana At3g57050; Bacillus subtilis subsp. subtilis str. 168 patB, metC]: (Z)-1-(L-cystein-S-yl)-N-hydroxy-omega-(methylsulfanyl)hexan-1-imine + H2O = (Z)-omega-(methylsulfanyl)hexyl-thiohydroximate + pyruvate + ammonium
   note: natural substrates
   ids: MetaCyc RXNQT-4320
Gene names in square brackets are Swiss-Prot proteins with that EC number.